# PARD6A
Organism: Homo sapiens

Complexes listed under this subunit:
- PAR-6-VE-cadherin complex, endothelial: CDH5, PARD6A [CORUM; PMID 17057644]